A KEGG ortholog group

[Pathways]
* Th17 cell differentiation (map04659)

[Diseases]
* Combined immunodeficiency (H00093)

[Functional classification]
* KEGG Orthology (KO) > Brite Hierarchies > Protein families: genetic information processing > Transcription factors
* Transcription factors > Eukaryotic type > Helix-turn-helix > Tryptophan clusters interferon-regulating factors

Name of this ortholog: interferon regulatory factor 4
KEGG ortholog K09445
Symbol: IRF4

[Genes in model organisms]
* Homo sapiens (human): IRF4
* Mus musculus (house mouse): Irf4
* Rattus norvegicus (rat): Irf4
* Danio rerio (zebrafish): irf4a, irf4b, irf4l

[References]
* Grossman A et al. Cloning of human lymphocyte-specific interferon regulatory factor (hLSIRF/hIRF4) and mapping of the gene to 6p23-p25. Genomics 37:229-33 (1996) PMID:8921401
